Goffin2010_L_plantarum_Metabolism (BioModels MODEL1011090000): Sterol Biosynthesis
Organism: Lactiplantibacillus plantarum
4 reactions and 4 genes.

reaction | equation | compartment | EC | gene rule | PMID
Hydroxymethylglutaryl CoA reductase | CoA + R Mevalonate + 2 NADP+ ⇌ 2 H + Hydroxymethylglutaryl CoA + 2 Nicotinamide adenine dinucleotide phosphate reduced | cytosol | 1.1.1.34 | lp_0447 | -
mevalonate kinase | ATP + R Mevalonate → R 5 Phosphomevalonate + ADP + H | cytosol | 2.7.1.36 | lp_1735 | -
phosphomevalonate kinase | R 5 Phosphomevalonate + ATP → R 5 Diphosphomevalonate + ADP | cytosol | 2.7.4.2 | lp_1733 | -
diphosphomevalonate decarboxylase | R 5 Diphosphomevalonate + ATP → ADP + CO2 + Isopentenyl diphosphate + Phosphate | cytosol | 4.1.1.33 | lp_1734 | -